Binding to (interferes with) topoisomerase II enzyme
Key event 1252, AOP-Wiki

Level of organisation: Molecular
Cell type: eukaryotic cell
Component: process DNA topoisomerase II activity (GO:0061505), action abnormal
Downstream events: Increase, DNA double-strand breaks
Taxa (evidence): mammals (high)
Sex: Mixed (high)

Part of:
- Inhibitor binding to topoisomerase II leading to infant leukaemia (AOP 202, as molecular initiating event)

How it works:
Type II topoisomerases are ubiquitous enzymes that are required for proper chromosome structure and segregation and play important roles in DNA replication, transcription, and recombination. Type II topoisomerases change DNA topology by breaking and rejoining double-stranded DNA. These enzymes can introduce or remove supercoils and can separate two DNA duplexes that are intertwined. Type II topoisomerases relax DNA and remove knots and tangles from the genetic material by passing an intact double helix (transport segment) through a transient double-stranded break that they generate in a separate DNA segment (gate segment). Humans encode two closely related isoforms of the type II enzyme. Topoisomerase II Þ is essential for the survival of proliferating cells and topoisomerase II ß plays critical roles during development. However, because these enzymes generate double-stranded DNA breaks during their crucial catalytic functions, the consequences are not only beneficial. Although essential to cell survival, they also pose an intrinsic threat to genomic integrity every time they act. Beyond their critical physiological functions, topoisomerase IIÞ and IIß are the primary targets for some of the most active and widely prescribed drugs currently used for the treatment of human cancers. These agents kill cells by increasing levels of covalent topoisomerase II-cleaved DNA complexes that are normal, but fleeting, intermediates in the catalytic DNA strand passage reaction. Many chemicals do so by inhibiting the ability of the type II enzymes to ligate cleaved DNAs. When the resulting enzyme-associated DNA breaks are present in sufficient concentrations, they can trigger cell death pathways. Chemicals that target type II enzymes are referred to as topoisomerase II poisons because they convert these indispensable enzymes to potent physiological toxins that generate DNA damage in treated cells. Because the enzyme functions by passing an intact double helix through a transient double-stranded break, any disturbances in its function, e.g. by chemical inhibitors, could have a profound effect on genomic stability, resulting in DNA repair response, gene and chromosomal damage, initiation of apoptosis and ultimate cell death. A double-strand break and error-prone non-homologous end-joining (NHEJ) DNA repair mechanism may lead to gene rearrangements; chromosomal translocations and consequently fusion genes (see Figure 33). A comprehensive description of TopoII enzymes and their functions and derangements could be found in recent review articles (Cowell and Austin 2012; Pendleton et al 2014; Ketron and Osheroff 2014).
Fig.33: TOP2 Poisons, downstream events. TOP2 poisons inhibit the religation step of the TOP2 reaction cycle, leading to accumulation of covalent TOP2-DNA cleavage complexes. These lesions are cytotoxic and lead to activation of the DNA damage response and potentially apoptosis. Alternatively these lesions are repaired, largely through the non-homologous end-joining pathway. Translocations observed in therapy-related leukemia are presumed to occur as a result of mis-repair, joining two heterologous ends. (from Cowell and Austin 2012)
DNA topoisomerase (Top) II enzyme “poisons” disturb the normal TopoII enzyme function and cause a ‘hanging double strand break (DSB)’ at a specified DNA sequence. The above description of the MIE is of significance because there are 3 different kinds of “poisons" of TopoII enzyme, out of which competitive inhibitors prevent the function of the enzyme and cause cell death, whereas other interfacial and covalent inhibitors may cause – depending on the situation – other consequences of DNA damage response including chromosomal rearrangements (Pendleton et L 2014; Lu et al 2015). A further prerequisite for the specific outcome, i.e. creation of chromosomal rearrangement, is that TopoII “poison” has to occur in an especially vulnerable and correct hot spot in the MLL locus in the right target cell vulnerable to transformation.
The MIE, topo II poisons, can occur prenatally i.e. prenatal exposure to topo II poisons. Human embryonic stem cells are more sensitive to topo II inhibition than postnatal CD34+ cells, linking embryonic exposure to topoisomerase II poisons to genomic instability. However, little is know about the nature of the target cell for transformation (Bueno et al. 2011).

How it is measured or detected:
The identification and measurement of the inhibition of TopoII enzymes is made more difficult by the presence of different molecular mechanisms (see above). However, some assays are used in pharmacological research to screen TopoII “poisons”, including cell-free decatenation assay (Schroeter et al., 2015). The most important mode, the cleavage activity of TopoII can be studied in vitro, by using a human recombinant enzyme and an appropriate double-stranded plasmid as a target to quantitate double-strand breaks (Fortune and Osheroff 1998). A cleavage can also be indirectly detected by measuring various indicators of DNA damage response, such as ATM activity, p53 expression, γH2AX or Comet assay (Li et al 2014, Schroeter et al., 2015, Castano et al 2016).
It is useful to note that several chemicals identified as TopoII “poisons”do require metabolic oxidation to become active inhibitors. Etoposide itself is converted via the catechol metabolite to etoposide 3-quinone, which is a covalent TopoII poison (Smith et al 2014), whereas etoposide and its catechol are interfacial inhibitors which bind selectively to interfaces as macromolecular machines assemblewhich bind selectively to interfaces as macromolecular machines assemble. Curcumin is also an active TopoII poison due to its oxidized metabolites (Gordon et al 2015). This fact deserves consideration if a screening for TopoII inhibition is envisaged.
Topoisomerase poisons stabilize the covalent enzyme–DNA complex. There are several key characteristics of this complex: it includes protein covalently bound to DNA as well as a strand break in the DNA substrate, and it is also freely reversible. Accordingly, if the chemical is removed the enzyme rapidly reseals the DNA. Covalent complexes are quantified in two ways: by measuring the levels of protein covalently bound to DNA or by directly assaying for DNA strand breaks in the presence of topoisomerase and test agent or known drug. The assay directly measures DNA strand breaks induced by topoisomerase I in a substrate that carries a strong DNA cleavage site. Similarly, the plasmid linearization assay measures double strand breaks induced in plasmid DNA by topoisomerase II. The Alternate Protocol allows for the visualization of breaks induced on a larger substrate. Different protocols are used to measure the amount of the cleavage complex by determining the levels of topoisomerases that are covalently associated with DNA. Since the covalent complex is a normal step in the topoisomerase reaction, it can be detected (using very sensitive assays) even in the absence of a topoisomerase poison. However, addition of a topoisomerase poison greatly increases the levels of covalent complexes. Protocol and procedure details for mewasuring topoisomerase inhibition are fully reported in Nitiss et al. 2012.
In vivo complex enzyme assay (Rodriguez et al. 2020): hESCs were either immediately lysed in 1 % (w/v) sarkosyl (Sigma L7414). Lysates were processed according to the in vivo complex of enzyme (ICE) assay (Nitiss, Soans, Rogojina, Seth, & Mishina, 2012; Schellenberg et al., 2017). Briefly, sheared samples were centrifuged with a CsCl (Applichem-Panreac, A1098) gradient at 57,000 r.p.m. for 20 h at 25 °C using 3.3 ml 13 x 33 mm polyallomer Optiseal tubes (Beckman Coulter) in a TLN100 rotor (Beckman Coulter). For slot blotting, ICE samples containing 1, 2 or 4 µg of DNA were transferred onto Odyssey Nitrocellulose Membranes (LI-COR Biosciences) using a Bio-Dot SF Microfiltration Apparatus (Biorad). For western blot of ICE, samples were resuspended in 12,000 units of Micrococcal Nuclease (MNase, NEB 0247S), 1 x MNase buffer (NEB, B0247S) and 100 µg / mL BSA (NEB, B9000S), then incubated at 37 °C for 6 h. Samples were run in 10% SDS-PAGE and transferred to Immobilon-FL Transfer Membranes (Millipore). Membranes were blocked for 1 h in Odyssey Blocking Buffer (LI-COR Biosciences), then incubated for 2 h with primary antibodies in the same buffer with additional 0.1% (v/v) TWEEN 20, washed 3x with TBS-0.1%-TWEEN20, incubated with secondary antibodies for 1 h, and finally washed again. Once the membranes were dry, slots were analyzed and quantified in Odyssey CLx using ImageStudio Odyssey CLx Software.

Taxonomic applicability:
DNA topoisomerases are ubiquitous enzymes, which control the integrity of double-stranded DNA. They are thus key enzymes at all levels of living organisms. The available evidence suggest that important differences in sensitivity to topoisomerase inhibition might exist among different cell types, depending on the amount of proliferative burden, of the TopoII enzymes and on physiological repair processes. Mesodermal precursor or hematopoietic stem and progenitor cells (HSPCs) are rapidly dividing cells with a high content of TopoII and for these reasons they can be a sensitive target during a critical developmental window (Hernandez and Menendez 2016). In addition, evidence from micronuclei assay studies conducted in untreated and chemical-treated foetuses and newborns show that both the baseline and chemically induced micronuclei frequencies are higher in the foetuses and infants than in adults (Udroiu et al 2016). This is possibly indicating a greater sensitivity to genotoxic insult during development which can be due to the higher proliferation rate and lower ability of DNA repair of the hematopoietic stem cells. However, the role that the different microenvironments (foetal liver, infant bone marrow and adult bone marrow) during ontogenesis can exert on cell sensitivity cannot be ruled out (Udroiu et al. 2016). The existence of relevant interspecies differences is unknown, but it cannot be ruled out presently.

References:
Alexander FE, Patheal SL, Biondi A, Brandalise S, Cabrera ME, Chan LC, Chen Z, Cimino G, Cordoba JC, Gu LJ, Hussein H, Ishii E, Kamel AM, Labra S, Magalhaes IQ, Mizutani S, Petridou E, de Oliveira MP, Yuen P, Wiemels JL, Greaves MF. Transplacental chemical exposure and risk of infant leukemia with MLL gene fusion. Cancer Res. 2001 Mar 15;61(6):2542-6.
Hande KR. Etoposide: four decades of development of a topoisomerase II inhibitor. Eur. J. Cancer. 1998;34:1514–1521.
Azarova AM, Lin RK, Tsai YC, Liu LF, Lin CP, Lyu YL. Genistein induces topoisomerase IIbeta- and proteasome-mediated DNA sequence rearrangements: Implications in infant leukemia. Biochem Biophys Res Commun. 2010 Aug 13;399(1):66-71. doi: 10.1016/j.bbrc.2010.07.043.
Bandele OJ, Osheroff N. Bioflavonoids as poisons of human topoisomerase II alpha and II beta. Biochemistry. 2007 May 22;46(20):6097-108.
Barjesteh van Waalwijk van Doorn-Khosrovani S, Janssen J, Maas LM, Godschalk RW, Nijhuis JG, van Schooten FJ. Dietary flavonoids induce MLL translocations in primary human CD34+ cells. Carcinogenesis. 2007 Aug;28(8):1703-9.
Castaño J, Herrero AB, Bursen A, González F, Marschalek R, Gutiérrez NC, Menendez P.Expression of MLL.AF4 or 1 AF4.MLL fusions 2 does not impact the efficiency of DNA damage repair. Nucl Acid Res 2016; in press
Cowell IG, Austin CA. Mechanism of generation of therapy related leukemia in response to anti-topoisomerase II agents. Int J Environ Res Public Health. 2012 Jun;9(6):2075-91. doi: 10.3390/ijerph9062075.
Fortune JM, Osheroff N. Merbarone inhibits the catalytic activity of human topoisomerase IIalpha by blocking DNA cleavage. J Biol Chem. 1998; 273(28): 17643-17650.
Gordon ON, Luis PB, Ashley RE, Osheroff N, Schneider C. Oxidative Transformation of Demethoxy- and Bisdemethoxycurcumin: Products, Mechanism of Formation, and Poisoning of Human Topoisomerase IIβ. Chem Res Toxicol. 2015; 28(5): 989-996. doi: 10.1021/acs.chemrestox.5b00009.
Hernandez Jerez A and Menendez P. Linking pesticide exposure with pediatric leukemia: potential underlying mechanisms. Int J Mol Sci 2016; 17: 461.
Lanoue L, Green KK, Kwik-Uribe C, Keen CL. Dietary factors and the risk for acute infant leukemia: evaluating the effects of cocoa-derived flavanols on DNA topoisomerase activity. Exp Biol Med (Maywood). 2010; 235(1): 77-89. doi: 10.1258/ebm.2009.009184.
Li Z, Sun B, Clewell RA, Adeleye Y, Andersen ME, Zhang Q. Dose-response modeling of etoposide-induced DNA damage response. Toxicol Sci. 2014 Feb;137(2):371-84. doi: 10.1093/toxsci/kft259.
Lopez-Lazaro M, Willmore E, Austin CA. The dietary flavonoids myricetin and fisetin act as dual inhibitors of DNA topoisomerases I and II in cells. Mutat Res. 2010 Feb;696(1):41-7. doi: 10.1016/j.mrgentox.2009.12.010.
Lu C, Liu X, Liu C, Wang J, Li C, Liu Q, Li Y, Li S, Sun S, Yan J, Shao J. Chlorpyrifos Induces MLL Translocations Through Caspase 3-Dependent Genomic Instability and Topoisomerase II Inhibition in Human Fetal Liver Hematopoietic Stem Cells. Toxicol Sci. 2015; 147(2): 588-606. doi: 10.1093/toxsci/kfv153.
Nitiss JL, Soans E, Rogojina A, Seth A, Mishina M. 2012, Topoisomerase assays.Curr Protoc Pharmacol. 2012 Jun;Chapter 3:Unit 3.3.. doi: 10.1002/0471141755.ph0303s57.
Pendleton M, Lindsey RH Jr, Felix CA, Grimwade D, Osheroff N. Topoisomerase II and leukemia. Ann N Y Acad Sci. 2014 Mar;1310:98-110. doi: 10.1111/nyas.12358.
Rodríguez‐Cortez, V C, Menéndez, P, 2020. Genotoxicity of permethrin and clorpyriphos on human stem and progenitor cells at different ontogeny stages: implications in leukaemia development. EFSA supporting publication 2020: 17( 5): EN‐1866. 35 pp. doi: 10.2903/sp.efsa.2020.EN‐1866
Ross JA, Potter JD, Reaman GH, Pendergrass TW, Robison LL. Maternal exposure to potential inhibitors of DNA topoisomerase II and infant leukemia (United States): a report from the Children's Cancer Group. Cancer Causes Control. 1996 Nov;7(6):581-590.
Ross W, Rowe T, Glisson B, Yalowich J, Liu L. Role of topoisomerase II in mediating epipodophyllotoxin-induced DNA cleavage. Cancer Res. 1984;44:5857–5860.
Sanjuan-Pla A, Bueno C, Prieto C, Acha P, Stam RW, Marschalek R, Menendez P. Revisiting the biology of infant t(4;11)/MLL-AF4+ B-cell acute lymphoblastic leukemia. Blood. 2015; 126(25): 2676-2685 DOI 10.1182/blood-2015-09-667378.
Schellenberg, M. J., Lieberman, J. A., Herrero‐Ruiz, A., Butler, L. R., Williams, J. G. and Muñoz‐Cabello, A. M. Williams, R. S. (2017). ZATT (ZNF451)‐mediated resolution of topoisomerase 2 DNA‐protein cross‐links. Science, 357(6358), 1412–1416. https://doi.org/10.1126/science.aam6468
Schroeter A, Groh IA, Favero GD, Pignitter M, Schueller K, Somoza V, Marko D. Inhibition of topoisomerase II by phase II metabolites of resveratrol in human colon cancer cells. Mol Nutr Food Res. 2015 Oct 12. doi: 10.1002/mnfr.201500352.
Smith NA, Byl JA, Mercer SL, Deweese JE, Osheroff N. Etoposide quinone is a covalent poison of human topoisomerase IIβ. Biochemistry. 2014; 53(19): 3229-3236. doi: 10.1021/bi500421q.
Spector LG, Xie Y, Robison LL, Heerema NA, Hilden JM, Lange B, Felix CA, Davies SM, Slavin J, Potter JD, Blair CK, Reaman GH, Ross JA. Maternal diet and infant leukemia: the DNA topoisomerase II inhibitor hypothesis: a report from the children's oncology group. Cancer Epidemiol Biomarkers Prev. 2005 Mar;14(3):651-655.
Strick R, Strissel PL, Borgers S, Smith SL, Rowley JD. Dietary bioflavonoids induce cleavage in the MLL gene and may contribute to infant leukemia. Proc Natl Acad Sci U S A. 2000 Apr 25;97(9):4790-5.
Udroiu I., Sgura A. Genotoxicity sensitivity of the developing hematopoietic system. 2012. Mutation Research 2012; 767: 1-7.
Wilstermann A. M.; Bender R. P.; Godfrey M.; Choi S.; Anklin C.; Berkowitz D. B.; Osheroff N.; Graves D. E. (2007) Topoisomerase II-drug interaction domains: Identification of substituents on etoposide that interact with the enzyme. Biochemistry 46, 8217–8225.